Mitochondrial biogenesis by HLA20 involves activation of the Peroxisome Proliferator-Activated Receptor Gamma Co-Activator 1 Alpha (PGC-1A) pathway
Promise of Neurorestoration and Mitochondrial Biogenesis in Parkinson's Disease with Multi Target Drugs: An Alternative to Stem Cell Therapy. Moussa BH Youdim, et al. Exp Neurobiol. 2013 Sep;22(3):167-172. PMC3807004, F2

Mitochondrial biogenesis by HLA20 involves activation of the Peroxisome Proliferator-Activated Receptor Gamma Co-Activator 1 Alpha (PGC-1α) pathway.

Automatic matches of the figure's words to Homo sapiens gene names (unchecked): TFAM, POC1A, TAM
